Organism: Xylella fastidiosa (strain 9a5c)

Sub-pathway: L-homocysteine from S-adenosyl-L-homocysteine
Step 1 of 1: Adenosylhomocysteinase, gene ahcY (XF_1037), UniProt Q9PEJ1, EC 3.13.2.1
  S-adenosyl-L-homocysteine + H2O = L-homocysteine + adenosine [RHEA:21708]
  Cofactors: NAD(+)
  Location: Cytoplasm
  Function: May play a key role in the regulation of the intracellular concentration of adenosylhomocysteine.
  Evidence for the pathway: by sequence model

Pathway: L-homocysteine biosynthesis (amino-acid biosynthesis) in Xylella fastidiosa (strain 9a5c).
